IFRD2: innate immunity interactions
Curated in InnateDB. Organism: Homo sapiens.

- APP interacts with IFRD2 (physical association). protein array, PMID 21832049
- Complex of 13 interactors (physical association). anti tag coimmunoprecipitation, epithelial cell, embryonic kidney cell line, PMID 21903422